Organism: Neisseria meningitidis serogroup B (strain ATCC BAA-335 / MC58)

Sub-pathway: glycine from L-serine
Step 1 of 1: Serine hydroxymethyltransferase, gene glyA (NMB1055), UniProt P56990, EC 2.1.2.1
  (6R)-5,10-methylene-5,6,7,8-tetrahydrofolate + glycine + H2O = (6S)-5,6,7,8-tetrahydrofolate + L-serine [RHEA:15481]
  Cofactors: pyridoxal 5'-phosphate
  Location: Cytoplasm
  Function: Catalyzes the reversible interconversion of serine and glycine with tetrahydrofolate (THF) serving as the one-carbon carrier. This reaction serves as the major source of one-carbon groups required for the biosynthesis of purines, thymidylate, methionine, and other important biomolecules. Also exhibits THF-independent aldolase activity toward beta-hydroxyamino acids, producing glycine and aldehydes, via a retro-aldol mechanism.
  Evidence for the pathway: by sequence model

Pathway: glycine biosynthesis (amino-acid biosynthesis) in Neisseria meningitidis serogroup B (strain ATCC BAA-335 / MC58).
